SCF-associated factor 1
KEGG ortholog K15072
Symbol: SAF1

Functional classification
  KEGG Orthology (KO) > Brite Hierarchies > Protein families: genetic information processing > Ubiquitin system
  Ubiquitin system > Ubiquitin ligases (E3) > Multi subunit Ring-finger type E3 > SCF complex > Target recognizing subunit (F-box)

Genes in model organisms
  Saccharomyces cerevisiae (budding yeast): SAF1
  Schizosaccharomyces pombe (fission yeast): pof9

References
  Escusa S et al. Skp1-Cullin-F-box-dependent degradation of Aah1p requires its interaction with the F-box protein Saf1p. J Biol Chem 282:20097-103 (2007) PMID:17517885
